Pathway figure: Schematic diagram of AFP activating the PI3K/AKT signaling pathway leading to liver cancer cells' tolerance to lenvatinib
Paper: AFP confers the resistance of lenvatinib in hepatocellular carcinoma by activating PI3K/AKT/LDHA signaling axis. Weimei Xing, et al. Discov Oncol. 2026 Dec;17(NA). PMC13013854, F8
Possible Homo sapiens genes, matched automatically to the figure's text: AFP, HK2, LDHA, GPT

Caption: The schematic diagram of AFP activating the PI3K/AKT signaling pathway leading to liver cancer cells' tolerance to lenvatinib. AFP activates the PI3K/AKT signaling pathway, stimulating the expression of glucose metabolism reprogramming key enzymes, LDHA, PKM2, HK2 and PFK1 regulated by hypoxia-inducible factor-1α(HIF-1α), and promoting the production of lactic acid in HCC cells. AFP can also promote the expression of P-pg and Bcl-2. Lactic acid, synergizes with P-gp and Bcl-2, inhibits the killing effect of lenvatinib on liver cancer cells
